Selenocysteinyl-tRNA(Sec) biosynthesis in Parasynechococcus marenigrum (strain WH8102)

Class: Aminoacyl-tRNA biosynthesis

Sub-pathway: L-seryl-tRNA(Sec) from L-serine and tRNA(Sec)
Step 1 of 1: Serine--tRNA ligase, gene serS (SYNW1894), UniProt Q7U518, EC 6.1.1.11
  tRNA(Ser) + L-serine + ATP = L-seryl-tRNA(Ser) + AMP + diphosphate + H(+) [RHEA:12292]
  tRNA(Sec) + L-serine + ATP = L-seryl-tRNA(Sec) + AMP + diphosphate + H(+) [RHEA:42580]
  Location: Cytoplasm
  Evidence for the pathway: by sequence model
